MNXR132365: reaction in the MetaNetX namespace

Reaction: N-[(R)-3-Hydroxybutyryl]-L-glutamyl-L-leucyl-D-leucyl-L-valyl-6-aminohexanyl-L-leucyl-N-acetylcysteamine thioester (MNXM164932) = Surfactin containing 6-Aminohexanoic acid (5/6) (MNXM169179) + N-acetylcysteamine (MNXM63546) + H2O (WATER)
Not balanced or not checked.
Compounds:
- N-[(R)-3-Hydroxybutyryl]-L-glutamyl-L-leucyl-D-leucyl-L-valyl-6-aminohexanyl-L-leucyl-N-acetylcysteamine thioester (MNXM164932; sabiorkM:29470)
- Surfactin containing 6-Aminohexanoic acid (5/6) (MNXM169179; sabiorkM:29469)
- N-acetylcysteamine (MNXM63546; chebi:74410), C4H9NOS, charge 0, SMILES CC(=O)NCCS
- H2O (WATER; mnx:WATER), H2O, charge 0, SMILES [H]O[H]
EC numbers: 3.1.2

The same reaction in each source database:
- SABIO-RK 13821: N-[(R)-3-Hydroxybutyryl]-L-glutamyl-L-leucyl-D-leucyl-L-valyl-6-aminohexanyl-L-leucyl-N-acetylcysteamine thioester = H2O + N-Acetylcysteamine + Surfactin containing 6-Aminohexanoic acid (5/6)
